LOHAN2 (Homo sapiens): relations recorded in Comparative Toxicogenomics Database

LOHAN2 is affected by aflatoxin B1 [PMID 30157460].